Nxph4 (MGI:MGI:1336197)
Organism: Mus musculus
Type: Gene Ontology causal activity model

Annotated activities:
- Nxph4 has no recorded biological process [GO_REF:0000015]
- Nxph4 has signaling receptor binding [PMID 9856994]
Other statements:
- Nxph4 has no recorded location [GO_REF:0000015]